Purine nucleotide biosynthesis in Actinobacillus succinogenes (strain ATCC 55618 / DSM 22257 / CCUG 43843 / 130Z)

Class: Purine metabolism

Regulator: HTH-type transcriptional repressor PurR, gene purR (Asuc_1193), UniProt A6VNL0
  Function: Is the main repressor of the genes involved in the de novo synthesis of purine nucleotides, regulating purB, purC, purEK, purF, purHD, purL, purMN and guaBA expression. PurR is allosterically activated to bind its cognate DNA by binding the purine corepressors, hypoxanthine or guanine, thereby effecting transcription repression.
